MNXR179323: DCYSDESULF-RXN

Reaction: hydrogen sulfide + pyruvate + NH4(+) = D-cysteine
Not balanced or not checked.
Compounds:
- hydrogen sulfide (MNXM1366460; chebi:29919), HS, charge -1, SMILES [H][S-]
- pyruvate (MNXM23; chebi:15361), C3H3O3, charge -1, SMILES CC(=O)C(=O)[O-]
- NH4(+) (MNXM729302; chebi:28938), H4N, charge 1, SMILES [H][N+]([H])([H])[H]
- D-cysteine (MNXM2112; chebi:35236), C3H7NO2S, charge 0, SMILES [NH3+][C@H](CS)C(=O)[O-]

The same reaction in each source database:
- ModelSEED rxn30651 (DCYSDESULF-RXN; reac_276): D-Cysteine = NH3 + Pyruvate + H2S
